A KEGG ortholog group

[Functional classification]
* KEGG Orthology (KO) > Brite Hierarchies > Protein families: signaling and cellular processes > Transporters
* Transporters > Other transporters > Electrochemical potential-driven transporters

This ortholog is iron transport multicopper oxidase.
KEGG ortholog K19791
Symbol: FET3_5

[Genes in model organisms]
* Saccharomyces cerevisiae (budding yeast): FET5, FET3
* Schizosaccharomyces pombe (fission yeast): fio1

[Cross-references]
* COG: COG2132
* GO: 0004322
* TC: 2.A.108.1

[References]
* Spizzo T et al. The yeast FET5 gene encodes a FET3-related multicopper oxidase implicated in iron transport. Mol Gen Genet 256:547-56 (1997) PMID:9413439
* Askwith C and Kaplan J. An oxidase-permease-based iron transport system in Schizosaccharomyces pombe and its expression in Saccharomyces cerevisiae. J Biol Chem 272:401-5 (1997) PMID:8995275
* Eide DJ. The molecular biology of metal ion transport in Saccharomyces cerevisiae. Annu Rev Nutr 18:441-69 (1998) PMID:9706232
